A compound

Properties
Formula: C10H16NO8R

Name of this compound: N-Acylmuramate
KEGG compound C02173

Cross-references
PubChem: 5248
ChEBI: 7239
